Glycolysis in Cupriavidus metallidurans (strain ATCC 43123 / DSM 2839 / NBRC 102507 / CH34) (Ralstonia metallidurans)

Class: Carbohydrate degradation

Sub-pathway: D-glyceraldehyde 3-phosphate and glycerone phosphate from D-glucose
Step 2 of 4: Glucose-6-phosphate isomerase, gene pgi (Rmet_1879), UniProt Q1LM68, EC 5.3.1.9
  alpha-D-glucose 6-phosphate = beta-D-fructose 6-phosphate [RHEA:11816]
  Location: Cytoplasm
  Evidence for the pathway: by sequence model

Sub-pathway: pyruvate from D-glyceraldehyde 3-phosphate
Step 4 of 5: Enolase 1, gene eno1 (Rmet_1055), UniProt Q1LPI5, EC 4.2.1.11
  (2R)-2-phosphoglycerate = phosphoenolpyruvate + H2O [RHEA:10164]
  Cofactors: Mg(2+)
  Location: Cytoplasm. Secreted. Cell surface
  Function: Catalyzes the reversible conversion of 2-phosphoglycerate (2-PG) into phosphoenolpyruvate (PEP). It is essential for the degradation of carbohydrates via glycolysis.
  Evidence for the pathway: by sequence model
Step 4 of 5: Enolase 2, gene eno2 (Rmet_1176), UniProt Q1LP64, EC 4.2.1.11
  (2R)-2-phosphoglycerate = phosphoenolpyruvate + H2O [RHEA:10164]
  Cofactors: Mg(2+)
  Location: Cytoplasm. Secreted. Cell surface
  Function: Catalyzes the reversible conversion of 2-phosphoglycerate (2-PG) into phosphoenolpyruvate (PEP). It is essential for the degradation of carbohydrates via glycolysis.
  Evidence for the pathway: by sequence model
